MNXR153305: CDP-diacylglycerol synthetase (n-C14:1)

Reaction: CTP (MNXM1103718) + 1,2-ditetradec-7-enoyl-sn-glycerol 3-phosphate (MNXM90512) = diphosphate (MNXM11) + CDP-1,2-ditetradec-7-enoylglycerol (MNXM736327)
Not balanced or not checked.
Compounds:
- CTP (MNXM1103718; chebi:37563), C9H12N3O14P3, charge -4, SMILES NC1=NC(=O)N([C@@H]2O[C@H](COP(=O)([O-])OP(=O)([O-])OP(=O)([O-])[O-])[C@@H](O)[C@H]2O)C=C1
- 1,2-ditetradec-7-enoyl-sn-glycerol 3-phosphate (MNXM90512; biggM:pa141), C31H56O8P, charge -1, SMILES CCCCCCC=CCCCCCC(=O)OCC(COP(=O)([O-])O)OC(=O)CCCCCC=CCCCCCC
- diphosphate (MNXM11; chebi:33019), HO7P2, charge -3, SMILES [H]OP(=O)([O-])OP(=O)([O-])[O-]
- CDP-1,2-ditetradec-7-enoylglycerol (MNXM736327; seedM:cpd15422)
EC numbers: 2.7.7.41 (phosphatidate cytidylyltransferase)

The same reaction in each source database:
- ModelSEED rxn08308 (CDP-diacylglycerol synthetase (n-C14:1); DASYN141): CTP + 1,2-ditetradec-7-enoyl-sn-glycerol 3-phosphate = PPi + H+ + CDP-1,2-ditetradec-7-enoylglycerol
